MNXR189415: ethylbenzene:(acceptor) oxidoreductase

Reaction: AH2 + (S)-1-phenylethanol = ethylbenzene + A + H2O
Not balanced or not checked.
Compounds:
- AH2 (MNXM1102421; seedM:cpd11610)
- (S)-1-phenylethanol (MNXM730053; chebi:16346), C8H10O, charge 0, SMILES C[C@H](O)C1=CC=CC=C1
- ethylbenzene (MNXM2120; chebi:16101), C8H10, charge 0, SMILES CCC1=CC=CC=C1
- A (MNXM35; chebi:13193), H4*, charge 0, SMILES [H][*]([H])([H])[H]
- H2O (WATER; mnx:WATER), H2O, charge 0, SMILES [H]O[H]
EC numbers: 1.17.99.2 (ethylbenzene hydroxylase)

The same reaction in each source database:
- ModelSEED rxn06960 (ethylbenzene:(acceptor) oxidoreductase; R05745): H2O + Ethylenzene + A = (S)-1-Phenylethanol + AH2
